An illustration demonstrating BER
Contributions of DNA Damage to Alzheimer’s Disease. Xiaozeng Lin, et al. Int J Mol Sci. 2020 Mar;21(5):1666. PMC7084447, F3

An illustration demonstrating BER. ROS induces oxidized base lesion or SSB. The oxidized bases are removed by DNA glycosylase OGG1 and NHT1 or NEIL1 and NEIL2; the ends are then processed, followed by filling the gap with synthesis of a single nucleotide or 2-8 nucleotides; ligation via a ligase will then complete the repair. SSB was first recognized by PARP1; different ends produced by end processing are accordingly modified by the indicated proteins, followed by gap filling using either the SP-BER or the LP-BER pathway. APE-1: AP (apurine/apirimidine) endonuclease 1; APTX: ataxia with oculomotor apraxia; BER: base excision repair; dRP: 3’ phosphor-α,β-unsaturated aldehyde; FEN1: . LIG: DNA ligase; NEIL1: Nei like DNA glycosylase 1; NEIL2: Nei like DNA glycosylase 2; NTH1: Nth like DNA glycosylase; OGG1: DNA glycosylase; PARP1: poly(ADP) ribose polymerase 1; PNKP: polynucleotide kinase phosphatase; POLβ: DNA polymerase β; ROS: reactive oxygen species; SSB: single strand DNA break; TDP1: tyrosyl-DNA phosphodiesterase 1; XRCC1: X-ray repair cross-complementing protein 1.

Text mining of the figure suggests these Homo sapiens genes: SSB, OGG1, NEIL1, NEIL2, PARP1, PNKP, TDP1, POLB, PCNA, POLE, XRCC1, FEN1, LIG1
